Automatic matches of the figure's words to Homo sapiens gene names (unchecked): LTB, LTA, RELA, RELB

Caption: The canonical pathway (left) is activated by a large number of agonists, a few of which are listed. Activation of this pathway depends on the IKK complex (IKK1–IKK2–NEMO), which phosphorylates IκBα to induce its rapid degradation. (IκBβ and IκBε are similarly regulated by IKK.) This pathway is essential for immune responses, inflammation and promoting cell survival. The alternative NF-κB pathway (right) is activated a limited number of agonists and is important for secondary lymphoid organogenesis, maturation of B-cells and adaptive humoral immunity. This pathway requires NIK and IKK1 and induces the slow processing of p100 to p52, resulting in nuclear translocation of p52/RelB heterodimers. The p105 pathway (centre) is specifically involved in immune and inflammatory responses. Agonist activation of this pathway induces phosphorylation of the p105 PEST region by the classical IKK complex. This triggers p105 polyubiquitination and subsequent degradation, releasing p50 homodimers which undergo nuclear translocation and positively or negatively regulate gene transcription.
Paper: Functions of NF-κB1 and NF-κB2 in immune cell biology. Sören Beinke, et al. Biochem J. 2004 Sep 1;382(Pt 2):393-409. PMC1133795, F3
Pathway figure: Functions of NFKB1 and NFKB2 in immune cell biology
